Model describing how WAVE3 modulates the molecular signaling pathway that regulates the chemoresistance-mediated activation of tumor angiogenesis and subsequent tumor recurrence and metastasis
Loss of WAVE3 sensitizes triple-negative breast cancers to chemotherapeutics by inhibiting the STAT-HIF-1α-mediated angiogenesis. Gangarao Davuluri, et al. JAKSTAT. 2014;3(4):e1009276. PMC4580088, F7

Possible Homo sapiens genes, matched automatically to the figure's text: VEGFD, STAT1, HIF1A, VEGFC, PGF, VEGFA, VEGFB
